5,6-dimethylbenzimidazole biosynthesis I (aerobic) (MetaCyc pathway; reactions matched in BKMS-react)

1. FMNH2 + NADP+ = FMN + NADPH + H+
   enzyme: ferredoxin-NADP+ reductase (EC 1.18.1.2) [Escherichia coli K-12 fpr; Arabidopsis thaliana LFNR1, LFNR2, RFNR1, RFNR2; Bacillus subtilis subsp. subtilis str. 168 ycgT, yumC];  (EC 1.5.1); flavin reductase (NADPH) (EC 1.5.1.30) [Homo sapiens BLVRB; Mus musculus Blvrb]; flavin reductase (NADH) (EC 1.5.1.36); FMN reductase (NADPH) (EC 1.5.1.38) [Saccharomyces cerevisiae S288C ARO2; Escherichia coli K-12 ssuE; Bacillus subtilis subsp. subtilis str. 168 nfrA1]; FMN reductase [NAD(P)H] (EC 1.5.1.39) [Saccharomyces cerevisiae S288C LOT6; Bacillus subtilis subsp. subtilis str. 168 nfrA2]; riboflavin reductase [NAD(P)H] (EC 1.5.1.41) [Escherichia coli K-12 fre]; FMN reductase (NADH) (EC 1.5.1.42) [Escherichia coli K-12 rutF]; FAD reductase [NAD(P)H] (EC 1.5.1.45)
   note: see R05705 (NADH); natural substrates
   ids: KEGG R05706; MetaCyc FMNREDUCT-RXN,RXN-12444; SABIO-RK 5302; BRENDA BR36899
2. FMNH2 + NAD+ = FMN + NADH + H+
   enzyme: phenol 2-monooxygenase (NADPH) (EC 1.14.13.7); rubredoxin-NAD(P)+ reductase (EC 1.18.1.4);  (EC 1.5.1); flavin reductase (NADPH) (EC 1.5.1.30) [Homo sapiens BLVRB; Mus musculus Blvrb]; flavin reductase (NADH) (EC 1.5.1.36); FAD reductase (NADH) (EC 1.5.1.37); FMN reductase (NADPH) (EC 1.5.1.38) [Saccharomyces cerevisiae S288C ARO2; Escherichia coli K-12 ssuE; Bacillus subtilis subsp. subtilis str. 168 nfrA1]; FMN reductase [NAD(P)H] (EC 1.5.1.39) [Saccharomyces cerevisiae S288C LOT6; Bacillus subtilis subsp. subtilis str. 168 nfrA2]; riboflavin reductase [NAD(P)H] (EC 1.5.1.41) [Escherichia coli K-12 fre]; FMN reductase (NADH) (EC 1.5.1.42) [Escherichia coli K-12 rutF]
   note: see R05706 (NADPH); natural substrates
   ids: KEGG R05705; MetaCyc FMNREDUCT-RXN_WOP,RXN-9510; SABIO-RK 5301; BRENDA BR36899_WOP
3. FMNH2 + dioxygen = 5,6-dimethylbenzimidazole + D-erythrose 4-phosphate + dialurate
   enzyme: aerobic 5,6-dimethylbenzimidazole synthase (EC 1.13.11.79)
   note: natural substrates
   ids: MetaCyc RXN-8771
4. ATP + riboflavin = ADP + FMN
   enzyme: CTP-dependent riboflavin kinase (EC 2.7.1.161); riboflavin kinase (EC 2.7.1.26) [Homo sapiens RFK; Mus musculus Rfk; Saccharomyces cerevisiae S288C FMN1; Escherichia coli K-12 ribF; Arabidopsis thaliana FHY; Bacillus subtilis subsp. subtilis str. 168 ribC, ribR]
   note: natural substrates
   ids: KEGG R00549; MetaCyc RIBOFLAVINKIN-RXN; SABIO-RK 277; BRENDA BR47765
Gene names in square brackets are Swiss-Prot proteins with that EC number.